pgam2 (ZFIN:ZDB-GENE-040116-6)
GO-CAM causal activity model. Organism: Danio rerio.

Annotated activities:
- pgam2 acts causally upstream of or within myoblast fusion [mutant phenotype: PMID 24191061]